Reaction: octadecanoyl-[acyl-carrier protein] hydrolase
KEGG reaction R08163

## Equation
Octadecanoyl-[acyl-carrier protein] + H2O <=> Acyl-carrier protein + Octadecanoic acid

## Compounds
- H2O (C00001, H2O)
- Acyl-carrier protein (C00229, HSR)
- Octadecanoic acid (C01530, C18H36O2)
- Octadecanoyl-[acyl-carrier protein] (C04088, C18H35OSR)

## Substrate-product pairs
- Octadecanoic acid / Octadecanoyl-[acyl-carrier protein] (RC00014)
- Acyl-carrier protein / Octadecanoyl-[acyl-carrier protein] (RC00039)

## Pathways
- Fatty acid biosynthesis (map00061)
- Metabolic pathways (map01100)

## Enzymes
- oleoyl-[acyl-carrier-protein] hydrolase (EC 3.1.2.14)

## Orthologs
- fatty acyl-ACP thioesterase A (FATA, K10782): Arabidopsis FaTA, AT4G13050
